MNXR185931: reaction in the MetaNetX namespace

Reaction: CMP + an N-acetyl-alpha-neuraminyl-(2->3)-beta-D-galactosyl-(1->3)-N-acetyl-alpha-D-galactosaminyl derivative = CMP-N-acetyl-beta-neuraminate + beta-D-Galactosyl-1,3-N-acetyl-D-galactosaminyl-R
Not balanced or not checked.
Compounds:
- CMP (MNXM1103302; chebi:60377), C9H12N3O8P, charge -2, SMILES NC1=NC(=O)N([C@@H]2O[C@H](COP(=O)([O-])[O-])[C@@H](O)[C@H]2O)C=C1
- an N-acetyl-alpha-neuraminyl-(2->3)-beta-D-galactosyl-(1->3)-N-acetyl-alpha-D-galactosaminyl derivative (MNXM734033; chebi:139596), C25H40N2O19*, charge -1, SMILES [*]O[C@H]1O[C@H](CO)[C@H](O)[C@H](O[C@@H]2O[C@H](CO)[C@H](O)[C@H](O[C@]3(C(=O)[O-])C[C@H](O)[C@@H](NC(C)=O)[C@H]([C@H](O)[C@H](O)CO)O3)[C@H]2O)[C@H]1NC(C)=O
- CMP-N-acetyl-beta-neuraminate (MNXM1103953; chebi:57812), C20H29N4O16P, charge -2, SMILES CC(=O)N[C@H]1[C@H]([C@H](O)[C@H](O)CO)O[C@](OP(=O)([O-])OC[C@H]2O[C@@H](N3C=CC(N)=NC3=O)[C@H](O)[C@@H]2O)(C(=O)[O-])C[C@@H]1O
- beta-D-Galactosyl-1,3-N-acetyl-D-galactosaminyl-R (MNXM730674; seedM:cpd12605), C14H24NO11*, charge 0, SMILES [*]O[C@H]1O[C@H](CO)[C@H](O)[C@H](O[C@@H]2O[C@H](CO)[C@H](O)[C@H](O)[C@H]2O)[C@H]1NC(C)=O
EC numbers: 2.4.99.4 (Transferred entry: 2.4.3.4)

The same reaction in each source database:
- ModelSEED rxn44774: CMP-N-acetylneuraminate + beta-D-Galactosyl-1,3-N-acetyl-D-galactosaminyl-R = CMP + H+ + alpha-N-acetylneuraminyl-(2->3)-beta-D-galactosyl-(1->3)-N-acetyl-D-galactosaminyl-R
